Organism: Pseudomonas fluorescens (strain SBW25)

Sub-pathway: (S)-tetrahydrodipicolinate from L-aspartate
Step 1 of 4: Aspartate kinase, gene PFLU_4747, UniProt C3JXY0, EC 2.7.2.4
  L-aspartate + ATP = 4-phospho-L-aspartate + ADP [RHEA:23776] PMID:4357740, PMID:4357741
  Regulation: Activated by L-lysine, L-methionine, and L-isoleucine. L-threonine, at low concentrations, is a mild activator and has a weak inhibitory effect only at concentrations over 10 mM. Strongly feedback inhibited by the concerted combination of L-lysine and L-threonine and slightly feedback inhibited by the concerted combination of L-threonine and L-methionine. Activated by the combination of L-methionine and L-lysine, L-methionine and L-isoleucine and L-lysine and L-isoleucine.
  Location: Cytoplasm
  Function: Involved in the biosynthesis of L-aspartate-beta-semialdehyde which is a central intermediate in the biosynthesis of different amino acids (L-lysine, L-methionine, L-threonine). Catalyzes the phosphorylation of the beta-carboxyl group of L-aspartate to yield 4-phospho-L-aspartate.
Step 4 of 4: 4-hydroxy-tetrahydrodipicolinate reductase, gene dapB (PFLU_5267), UniProt Q84CP9, EC 1.17.1.8
  (S)-2,3,4,5-tetrahydrodipicolinate + NAD(+) + H2O = (2S,4S)-4-hydroxy-2,3,4,5-tetrahydrodipicolinate + NADH + H(+) [RHEA:35323]
  (S)-2,3,4,5-tetrahydrodipicolinate + NADP(+) + H2O = (2S,4S)-4-hydroxy-2,3,4,5-tetrahydrodipicolinate + NADPH + H(+) [RHEA:35331]
  Location: Cytoplasm
  Evidence for the pathway: by sequence model

Pathway: L-lysine biosynthesis via DAP pathway (amino-acid biosynthesis) in Pseudomonas fluorescens (strain SBW25).
